(1H-pyrrole-2-carbonyl)-[peptidyl-carrier protein] (cpd42640) in ModelSEED biochemistry

Formed in:
- H+ + 2 oxidized [electron-transfer flavoprotein] + L-prolyl-[peptidyl-carrier protein] <=> 2 Reduced electron-transferring flavoprotein + (1H-pyrrole-2-carbonyl)-[peptidyl-carrier protein] (rxn53834)
Consumed in:
- 2 O2 + 2 Cl- + 2 FADH2 + (1H-pyrrole-2-carbonyl)-[peptidyl-carrier protein] <=> 4 H2O + 2 FAD + (4,5-dichloro-1H-pyrrole-2-carbonyl)-[peptidyl-carrier protein] (rxn54083)
- O2 + Cl- + FADH2 + (1H-pyrrole-2-carbonyl)-[peptidyl-carrier protein] <=> 2 H2O + FAD + (5-chloro-1H-pyrrole-2-carbonyl)-[peptidyl-carrier protein] (rxn54084)
- 3 O2 + 3 HBr + 3 FADH2 + (1H-pyrrole-2-carbonyl)-[peptidyl-carrier protein] <=> 6 H2O + 3 FAD + (3,4,5-tribromo-1H-pyrrole-2-carbonyl)-[peptidyl-carrier protein] (rxn54102)
- O2 + HBr + FADH2 + (1H-pyrrole-2-carbonyl)-[peptidyl-carrier protein] <=> 2 H2O + FAD + (5-bromo-1H-pyrrole-2-carbonyl)-[peptidyl-carrier protein] (rxn54103)